Klf3 (MGI:MGI:1342773)
GO-CAM causal activity model. Organism: Mus musculus.

Annotated activities:
- Klf3 has DNA binding [PMID 15820306]